SKG3 (SGD:S000004177)
GO-CAM causal activity model. Organism: Saccharomyces cerevisiae S288C.

Annotated activities:
- SKG3 has no recorded molecular function [no data found: GO_REF:0000015]
- SKG3 has no recorded biological process [no data found: GO_REF:0000015]
Other statements:
- SKG3 (located in cellular bud neck) [high throughput direct assay: PMID 22842922]
- SKG3 (located in cellular bud tip) [high throughput direct assay: PMID 22842922]
- SKG3 (located in cellular bud) [high throughput direct assay: PMID 14562095]
- SKG3 (located in cytoplasm) [high throughput direct assay: PMID 14562095]